SynGO synapse annotation of Vezt
GO-CAM causal activity model. Organism: Mus musculus.
Rationale: Figure 3. Vezatin knock-down induces less dendritic branching complexity in vitro. Figure 5. light microscopy shows a decrease in spines in a knockout mouse model that depleted Vezatin expression in forebrain.. Experimental description: "To generate conditional Vezatin-deficient mice, Veztfl/fl were crossed with transgenic mice that express cre recombinase under the control of the calcium/calmodulin-dependent kinase II α subunit of the CamKII promoter (Casanova et al., 2001)." "Primary neuronal culture, immunostaining, and confocal analysis of spines. Culture and immunostaining of hippocampal neurons from E18.5 mouse embryos were adapted from Danglot et al. (2003)."
Gene products: Vezt

Annotated activities:
1. activity of Vezt [PMID 22745500]
   part of: synapse maturation (occurs in hippocampal formation) [PMID 22745500]